# S15 regulon

Organism: Enterobacter sp. 638
Source: RegPrecise 3
Regulator type: RNA regulatory element
Size: 1 genes in 1 operons
Method: comparative genomics reconstruction; positions are relative to the first gene's start codon

Regulated operons:
- rpsO. Element: CTGGGGTTGCTGAAT... at -59 (score 105.2). Genes: rpsO (Ent638_3602): SSU ribosomal protein S15p (S13e).

Biological process: Ribosome biogenesis
Regulator family: RF00114
Regulog: S15 - Enterobacteriales
